Curated chemical-gene interactions, Comparative Toxicogenomics Database
Organism: Homo sapiens

The compound affects the expression of mRNA:
- A2M, ABCC3, ABRACL, ABTB3, ACOT1, ACOT11, ACSF2, ACSL6, ACSM2A, ACSM2B, ACSM5, ACTA1, ACTB, ACTR3C, ACVR1C, ADA, ADAM19, ADAM22, ADAM8, ADAMTS4, ADAMTSL4, COQ8A, ADCY7, ADGRD1, ADGRG3, AFAP1, AFP, AGER, AGPAT2, GPAT3, AGR2, AGTRAP, AHNAK2, AKAP12, AKNA, ALDH18A1, ALDH1A2, ALDH3B1, ALPK3, AMPD2, AMPD3, ANGPT2, ANGPTL2, ANGPTL4, ANGPTL8, ANK2, ANKLE1, ANKRD1, ANKRD20A5P, ANKRD30BL, ANKRD54, ANKRD65, ANTKMT, ANXA2, ANXA3, AOC2, AOPEP, AOX1, AP1S2, AP1S3, APLN, APOA2, APOC1P1, APOC2, APOM, APP, AQP3, AQP6, AQP7P3, AQP8, ARB2BP, ARG1, ARHGAP40, ARHGEF26, ARHGEF40, ARL4C, ARRDC3, ARSG, ASAH2, ASAH2B, ASNS, ASPRV1, ATF7, ATP1B3, ATP2A1, ATP2B1, ATP8B2, AXL, B3GLCT, B3GNT3, B9D1, BBS5, BCL3, BCL6, BCO2, BDH1, BEAN1, BEX2, BGN, BHMT, BIRC7, BLOC1S1, BLVRB, BMAL1, BMERB1, BMF, BMP6, BMS1P10, BPIFB6, BTBD19, C17orf58, C18orf54, C19orf33, C1orf116, C1RL-AS1, C5AR1, C6orf132, C8A, C8B, C8G, C9orf152, CA12, CABIN1, CACNA1D, CACNA1H, CACNA2D4, CACNB4, CADM1, CAPN8, CAPS, CATSPERE, CATSPERG, CAVIN2, CAVIN4, CCDC13, CCDC162P, CCDC17, CCDC198, CCDC24, CCDC78, CCSAP, CD22, CD68, CD74, CD79A, CDC42BPG, CDH1, CDH15, CDH24, CDH5 (PMID 29024780)
- CDK10, CDKL3, CELF5, CELSR1, CEMIP, CEP41, CFAP251, CFAP44, CFI, CHCHD10, CHCHD5, CHI3L1, CHRND, CIDEC, CKAP4, CLASRP, CLDN12, CLDN19, CLIP4, CLTRN, CLU, CMC4, CMTM3, CNIH2, CNNM1, COBLL1, COL27A1, COL4A5, COL4A6, COL6A2, COLGALT2, COQ10A, CORO1A, CORO2B, COTL1, CPB2, CPNE8, CPT1A, CREBRF, CROT, CRYBG3, CRYM, CSGALNACT2, CSTA, CSTB, CTHRC1, CTSH, CTSK, CX3CL1, CYP21A1P, CYP2R1, CYP2S1, CYP4V2, CYTOR, DAB2, DBH, DCBLD2, DDB2, DDIT4, DDX3Y, DENND3, DEPDC7, DHDH, DHRS11, DIPK1B, DIPK1C, DIXDC1, DLX4, DMAC1, DMKN, DNAH1, DNAH17, DNAJA4, DNHD1, DNPH1, DOP1B, DPM2, DPP4, DRAM1, DSCAML1, DSE, DUSP10, DUSP13B, DUSP5, EBI3, EEF2KMT, EFNA2, EFNB2, EGFL7, EHD2, EIF4E3, ELF5, ELK3, ELP1, EMG1, ENG, ENO3, ENPP7, EPB41L1, EPHB1, EPHX1, ERN1, ERVH48-1, ESAM, ETF1, ETHE1, EVA1C, F11, F2RL1, FAH, FAM13B, FAM13C, FAM20A, FAM229B, FAM241B, FAM43A, FAM43B, FAM53C, FAM86DP, FANCE, FCGBP, FER1L4, FGB, FGD4, FHIT, FHL2, FIBCD1, FILIP1L, FNBP4, FOXO4, FOXP2, FRMD5, FRY, FUOM, FUT1, FUT6, GAB2, GABRR3, GAS2, GAS5, GATA4, GCNT3, GDNF, GFI1, GGH, GGT5, GLIPR1, GNAI1, GNB1L, GNRH1 (PMID 29024780)
- GOLGA8B, GOLT1A, GOT1, GPD1, GPLD1, GPR3, GPRASP3, GPRC5A, GPSM1, GPX2, GRAMD1A, GRB14, GSDME, GSTA1, GSTO1, GUSBP1, HAGLR, HAL, HAMP, HAS3, HAVCR2, HBE1, HCAR1, HERC2P3, HINT1, HKDC1, HMGN2, HMOX1, HPCAL1, HPD, HRCT1, ICAM2, ID3, IER5, IFFO2, IGFBP1, IGFBP3, IGFBP4, IGFBP6, IGFL4, IGFN1, IL11, IL17RB, IL4R, IL6R, IMMP1L, IRF2, IRF2BPL, ISM2, ITGA2, ITGA3, ITGA5, ITGAX, ITPR3, ITPRIP, JADE2, JAKMIP2, JPX, KAT2B, KCND1, KDM6A, KIF21B, KIF26B, KLB, KLF4, KLHDC7B, KLHL14, KLHL29, KMT2E-AS1, KRT19, KRT37, KRTAP3-1, LAG3, LAGE3, LAIR2, LAMC3, LCAT, LCK, LCN15, LDHD, LDLRAD4, LGALS1, LGALS3, LIF, LILRA2, LIMD2, LINC00222, LINC00319, LINC00467, LINC00479, LINC00668, LINC00926, LINC00941, LINC01132, LINC01134, LINC01588, LINC-PINT, LOX, LOXL3, LPCAT1, LRRC25, LRRC8B, LRRK2, LSP1, LTBP1, LUC7L3, LUCAT1, LY96, MAB21L3, MAML2, MANEAL, MANSC1, MAP2K6, MAP3K15, MAP3K8, MAPK13, MBNL1, MCEE, ME2, MECR, MED7, MEGF6, METRNL, MFNG, MGMT, MICAL2, MICOS13, MINDY1, MIR146A, MIR1915HG, MIR22HG, MIR4435-2HG, MISP, MIXL1, MKLN1, MLXIPL, MOGAT3, MPP3, MPZL2, MRM1, MRNIP, MROH2A, MRPS17, MRPS6, MST1L, MT1E, MT2A, MTFP1, MTLN, MVP (PMID 29024780)
- MXD1, MXD4, MYEF2, MYEOV, MYH16, MYL9, MYO15B, MYOF, MYOM3, MZT2B, NAALADL1, NABP1, NAGS, NAPB, NAPEPLD, NAT8, NBPF15, NCEH1, NCMAP, NDUFAF3, NEIL1, NEIL2, NFIB, NFKBIA, NFKBIZ, NGFR, NIBAN1, NLGN4Y, NLRC5, NLRP12, NOP14-AS1, NOS3, NOTCH3, NPAS1, NPNT, NR1H4, NR1I2, NR4A1, NRG4, NRN1, NSMCE1, NTSR1, NUDT14, NUDT8, NYNRIN, ODAM, OGDHL, OGT, OMA1, ONECUT1, OSBP2, OSCAR, OTX1, PAEP, PAIP2B, PALM3, PAM16, PAPSS1, PAPSS2, PAQR8, PARS2, PATJ, PCDH19, PCK2, PCNX4, PCSK9, PDE3A, PDE6B, PDE7A, PDGFB, PDGFRB, PDXDC2P, PEAR1, PEBP1, PEG3, PER1, PERM1, PFKFB1, PFKP, PGBD2, PGF, PHETA1, PIDD1, PIK3AP1, PIK3R1, PIWIL2, PKIB, PLAC8, PLAUR, PLB1, PLCD3, PLCH2, PLEKHM1P1, PLGRKT, PLK2, PLOD2, PLP1, PLXNA2, PNISR, PNPLA6, PNPLA7, PNPO, POU2AF1, POU5F1, PLPP1, PPARGC1B, PPDPF, PPM1D, PPM1K, PPP1R15B, PPP1R18, PRAP1, PRDM6, PRF1, PRICKLE4, PRIMA1, PROM1, PRPF39, PRRT1, PSME4, PSPN, PTAFR, PTBP2, PTGDR2, PTPN12, PTPRN2, PTRH1, PURPL, QPCT, RAB15, RAB31, RAB42, RAC2, RAD51-AS1, RAD51B, RAI14, RAMP2, RAP1GAP2, RAPGEFL1, RARRES2, RASA3, RASD1, RBKS, RBM23, RBM26-AS1, RBM44, RBMS2, RBP1, RCN3, REC8 (PMID 29024780)
- RELL2, RELN, RENBP, RESF1, REX1BD, RFX5, RGS10, RHBDF2, RHBDL1, RHBG, RHOC, RIGI, RILP, RILPL2, RIN1, RIN2, RNF144B, RNF32, ROMO1, RPL9P7, RPUSD3, RRAS, RTN4R, S100A11, S100A14, S100A16, S100P, SALL1, SAMD10, SBK3, SCARF2, SCN1A, SCN1B, SCN2A, SCN5A, SCUBE1, SDC3, SDC4, SEC14L6, SEC31B, SECTM1, SEMA3G, SEMA4B, SERGEF, SERINC2, SERPINA3, SERPINA7, SERPINB8, SERPINE1, SERPINE2, SESN2, SETBP1, SGK1, SH2D5, SIRPA, SKAP2, SLC10A5, SLC11A1, SLC16A5, SLC16A6, SLC1A2, SLC20A1, SLC22A11, SLC22A15, SLC23A3, SLC25A47, SLC26A10P, SLC26A7, SLC28A1, SLC29A4, SLC2A1, SLC2A5, SLC35F6, SLC36A4, SLC38A11, SLC38A5, SLC38A6, SLC39A14, SLC43A2, SLC51A, SLC51B, SLC6A9, SLC7A11, SLC7A9, SLC9A5, SMIM29, SMLR1, SMPD3, SMPDL3A, SNCG, SNHG14, MTCL1, SORL1, SOWAHC, SOX5, SOX6, SPACA6, SPAG4, SPATA1, SPATA18, SPATA31H1, SPDYA, SPINT1, SPTSSB, SQOR, SRGAP1, SSC4D, SSTR5, ST7, STARD13, STEAP1, STK26, STOM, STX1B, SULF2, SULT1C2, SVIL, SYNGR3, SYT15, SYT7, SYTL4, TAGLN, TANC1, TAPT1, TAX1BP3, TBC1D3F, TCAP, TCF23, TEAD2, TEKT3, TENM3, TENT5A, TEP1, TFEB, TFF1, TFF3, TGM1, TGM2, TGM5, TH, THAP12P3, THEM4, TIE1, TIMM10, TIMP1, TIMP2, TINAGL1, TIPIN, TLR3, TLX2 (PMID 29024780)
- TMC6, TMC7, TMC8, TMEM141, TMEM144, TMEM145, TMEM160, TMEM164, TMEM217, TMEM218, TMEM255A, TMEM256, TMEM268, TMEM45A, TMEM52, TMEM59L, TMEM67, TMEM8B, TMEM92, TMPRSS3, TMSB10, TNFAIP8, TNFSF14, TNFSF4, TNNC1, TNNI2, TNS3, TNS4, TP53INP1, TRAPPC5, TRIB3, TRIM22, TRIM50, TRO, TRPM4, TRPV2, TSKU, TSPAN15, TSPAN8, TSPYL4, TTC6, TTC7B, TTPA, TUBA1B, TUBA1C, TUBB, TUBB6, TUBB8P7, TUBBP5, UACA, UBA3, UBAP1L, UBD, UBOX5, UCP2, UNC5CL, UQCC2, UQCC5, UQCR11, USP13, VAMP5, VCAN, VNN1, VSIG10, VSIR, WASF1, WASHC2C, WDR83, WNT7B, WRNIP1, WTIP, ZBTB38, ZBTB40, ZC3H12B, ZCCHC2, ZCCHC3, ZDHHC14, ZFX, ZNF320, ZNF331, ZNF345, ZNF37BP, ZNF385B, ZNF385C, ZNF542P, ZNF548, ZNF563, ZNF608, ZNF75A, ZNF852, ZSCAN16-AS1, ZYX (PMID 29024780)

The compound results in increased expression of mRNA:
- AKAP12, ASB2, ATP6V0A4, COX5B, COX7A2, COX7C, CYP19A1, CYP24A1, DCK, FAU, HSD17B8, NDUFA11, NDUFB6, RPL22L1, RPL36, RPL41, RPS10, RPS18, RPS29, UPP1, UQCRQ (PMID 29024780)
- DGAT2, SREBF1 (PMID 30966736)
- CYP11A1 (PMID 22446829)

The compound results in decreased expression of mRNA:
- AKR1C1, AKR1C2, CLMN, CYP17A1, CYP21A2, CYP7A1, DPYD, HSD17B7, NT5E, RAB17, RFC1, RPL3L, UGT2B4, UGT2B7 (PMID 29024780)
- SULT1E1, SULT2A1 (PMID 22446829)
- CPT2 (PMID 30966736)

The compound results in increased expression of protein:
- CYP1B1, H2AX (PMID 38823534)

The compound metabolite results in increased activity of protein:
- NR1I2 (PMID 26778350)

The compound results in increased activity of protein:
- NR1I2 (PMID 24051214)

The compound results in increased mutagenesis of protein:
- PIGA (PMID 38823534)

The compound binds to protein:
- PPARG (PMID 25314719)

Interactions in context:
- [the compound co-treated with tri-(2-chloroisopropyl)phosphate co-treated with tris(1,3-dichloro-2-propyl)phosphate co-treated with santicizer 148 co-treated with 2-ethylhexyldiphenylphosphate co-treated with tributyl phosphate] results in increased expression of CYP11A1 mRNA (PMID 38603619)
- [the compound co-treated with tri-(2-chloroisopropyl)phosphate co-treated with tris(1,3-dichloro-2-propyl)phosphate co-treated with santicizer 148 co-treated with 2-ethylhexyldiphenylphosphate co-treated with tributyl phosphate] results in increased expression of CYP19A1 mRNA (PMID 38603619)
- CYP1A1 protein results in increased susceptibility to the compound (PMID 38823534)
- [CYP3A4 protein co-treated with POR protein] results in increased susceptibility to the compound (PMID 38823534)
- [the compound co-treated with tri-(2-chloroisopropyl)phosphate co-treated with tris(1,3-dichloro-2-propyl)phosphate co-treated with santicizer 148 co-treated with 2-ethylhexyldiphenylphosphate co-treated with tributyl phosphate] inhibits the reaction [Bucladesine results in increased expression of HMGCR mRNA] (PMID 38603619)
- the compound binds to and results in decreased activity of PGR protein (PMID 23398518)
- [the compound co-treated with tri-(2-chloroisopropyl)phosphate co-treated with tris(1,3-dichloro-2-propyl)phosphate co-treated with santicizer 148 co-treated with 2-ethylhexyldiphenylphosphate co-treated with tributyl phosphate] inhibits the reaction [Bucladesine results in increased expression of STAR mRNA] (PMID 38603619)
- [the compound co-treated with tri-(2-chloroisopropyl)phosphate co-treated with tris(1,3-dichloro-2-propyl)phosphate co-treated with santicizer 148 co-treated with 2-ethylhexyldiphenylphosphate co-treated with tributyl phosphate] results in increased expression of STAR mRNA (PMID 38603619)

Effects on cell and tissue processes:
- the compound inhibits the reaction [bafilomycin A1 results in decreased autophagy], in Hep G2 Cells (PMID 38518089)
- the compound results in decreased cellular metabolic process, in Liver, Cell Line, Tumor (PMID 38823534)
- the compound results in increased lysosome, in Hep G2 Cells, Lysosomes (PMID 38518089)
- 1-aminobenzotriazole inhibits the reaction [the compound results in increased micronucleus organization], in Liver, Cell Line, Tumor (PMID 38823534)
- [CYP1A1 protein results in increased susceptibility to the compound] which results in increased micronucleus organization, in Lung, Cell Line (PMID 38823534)
- [[CYP3A4 protein co-treated with POR protein] results in increased susceptibility to the compound] which results in increased micronucleus organization, in Lung, Cell Line (PMID 38823534)
- the compound results in increased micronucleus organization, in Liver, Cell Line, Tumor (PMID 38823534)
- [the compound results in increased micronucleus organization] which results in decreased expression of CENPB protein, in Liver, Cell Line, Tumor (PMID 38823534)
- the compound results in decreased oligodendrocyte differentiation, in Fetus, Neural Stem Cells, Cells, Cultured (PMID 33969458)
- the compound inhibits the reaction [Estradiol results in increased positive regulation of cell population proliferation], in MCF-7 Cells (PMID 26979758)
- [[the compound co-treated with tri-(2-chloroisopropyl)phosphate co-treated with tris(1,3-dichloro-2-propyl)phosphate co-treated with santicizer 148 co-treated with 2-ethylhexyldiphenylphosphate co-treated with tributyl phosphate] results in increased positive regulation of estradiol secretion] which results in increased abundance of Estradiol, in Granulosa Cells, Cell Line, Tumor (PMID 38603619)
- the compound inhibits the reaction [Estradiol results in increased positive regulation of intracellular estrogen receptor signaling pathway], in MCF-7 Cells (PMID 26979758)
- [[the compound co-treated with tri-(2-chloroisopropyl)phosphate co-treated with tris(1,3-dichloro-2-propyl)phosphate co-treated with santicizer 148 co-treated with 2-ethylhexyldiphenylphosphate co-treated with tributyl phosphate] results in increased positive regulation of progesterone secretion] which results in increased abundance of Progesterone, in Granulosa Cells, Cell Line, Tumor (PMID 38603619)
- [[the compound co-treated with tri-(2-chloroisopropyl)phosphate co-treated with tris(1,3-dichloro-2-propyl)phosphate co-treated with santicizer 148 co-treated with 2-ethylhexyldiphenylphosphate co-treated with tributyl phosphate] results in increased positive regulation of reactive oxygen species biosynthetic process] which results in increased abundance of Reactive Oxygen Species, in Granulosa Cells, Cell Line, Tumor (PMID 38603619)
- [the compound affects reactive oxygen species metabolic process] which results in decreased abundance of Reactive Oxygen Species, in Hep G2 Cells (PMID 38518089)
- the compound inhibits the reaction [CGA protein results in increased testosterone secretion], in Testis, Leydig Cells, Cell Line (PMID 25808963)

Compound: tris(2-butoxyethyl) phosphate (MeSH C013320)
